# Prokineticin receptor 1 (gene PROKR1, UniProt Q8TCW9, HMDBP07943, locus 2p13.1); also called G-protein coupled receptor 73, G-protein coupled receptor ZAQ, GPR73a, PK-R1

Organism: Homo sapiens
Location: Cell membrane; Multi-pass membrane protein
General function: Involved in G-protein coupled receptor protein signaling pathway
Specific function: Receptor for prokineticin 1. Exclusively coupled to the G(q) subclass of heteromeric G proteins. Activation leads to mobilization of calcium, stimulation of phosphoinositide turnover and activation of p44/p42 mitogen-activated protein kinase
Domains: 7tm_1 (PF00001)

## Associated metabolites
Calcium

## Gene Ontology
Component: integral to membrane; intrinsic to membrane; membrane part; cell part
Function: peptide receptor activity, g-protein coupled; neuropeptide y receptor activity; neuropeptide receptor activity; molecular transducer activity; signal transducer activity; receptor activity; peptide receptor activity
Process: signaling; signaling pathway; cell surface receptor linked signaling pathway; g-protein coupled receptor protein signaling pathway

## References
PMID 15815621, PMID 15489334, PMID 12054613, PMID 12427552, PMID 11886876